Drug: Piperacillin sodium (JP19/USP)
KEGG drug D00466
Also called: Pentcillin (TN); Pipracil (TN)

Properties
- Formula: C23H26N5O7S. Na
- Exact mass: 539.1451
- Mol weight: 539.54

Efficacy
- Antibacterial, Cell wall biosynthesis inhibitor

Targets
- penicillin binding protein

Pathways of the targets
- Peptidoglycan biosynthesis (ko00550)

Class
- Antibacterial
- DG01710  beta-Lactam antibiotic
- DG01713  Penicillin skeleton group
- DG01480  Penicillin
- DG01780  Extended spectrum penicillin

Classification
- Anatomical Therapeutic Chemical (ATC) classification > J ANTIINFECTIVES FOR SYSTEMIC USE > J01 ANTIBACTERIALS FOR SYSTEMIC USE > J01C BETA-LACTAM ANTIBACTERIALS, PENICILLINS > J01CA Penicillins with extended spectrum > J01CA12 Piperacillin
- Therapeutic category of drugs in Japan > 6  Agents against pathologic organisms and parasites > 61  Antibiotics > 613  Acting mainly on gram-positive and gram-negative bacteria > 6131  Penicillins
- Drug groups > Antibacterial > DG01710  beta-Lactam antibiotic > DG01713  Penicillin skeleton group > DG01480  Penicillin > DG00526  Piperacillin
- Drug groups > Antibacterial > DG01780  Extended spectrum penicillin > DG00526  Piperacillin
- Drug classes > Antibacterial > DG01480  Penicillin
- Antimicrobials > Antibacterials > Cell wall biosynthesis inhibitor, beta-lactam > Extended spectrum penicillin
- Drugs listed in the Japanese Pharmacopoeia > Chemicals

Comment
- Same as: C07361
- Therapeutic category: 6131
- ATC code: J01CA12
- Chemical structure group: DG00526
- Product (DG00526): D00466<JP>
- Product (mixture): D02505<JP/US>

Cross-references
- CAS: 59703-84-3
- PubChem: 7847532
- ChEBI: 8233
- LigandBox: D00466
- J-GLOBAL: J18.443H
